Phenylacetate Degradation

ModelSEED biochemistry holds 22 reactions in this class.

Broader classes: Phenolic Compound Degradation; Aromatic Compound Degradation; Degradation/Utilization/Assimilation

Pathways whose reactions all fall in this class (2):
- phenylacetate degradation I (aerobic) (11 reactions)
- phenylacetate degradation II (anaerobic) (13 reactions)